MNXR145834: 6-oxocyclohex-1-ene-1-carbonyl-CoA hydrolase (decyclizing)

Reaction: H(+) (MNXM1) + 3-hydroxy-6-carboxyhexanoyl-CoA (MNXM732602) = 6-oxocyclohex-1-ene-1-carbonyl-CoA (MNXM738177) + 2 H2O (WATER)
Mass and charge balanced.
Compounds:
- H(+) (MNXM1; mnx:PROTON), H, charge 1, SMILES [H+]
- 3-hydroxy-6-carboxyhexanoyl-CoA (MNXM732602; chebi:57343), C28H41N7O20P3S, charge -5, SMILES CC(C)(COP(=O)([O-])OP(=O)([O-])OC[C@H]1O[C@@H](N2C=NC3=C2N=CN=C3N)[C@H](O)[C@@H]1OP(=O)([O-])[O-])[C@@H](O)C(=O)NCCC(=O)NCCSC(=O)CC(O)CCCC(=O)[O-]
- 6-oxocyclohex-1-ene-1-carbonyl-CoA (MNXM738177; chebi:76526), C28H38N7O18P3S, charge -4, SMILES CC(C)(COP(=O)([O-])OP(=O)([O-])OC[C@H]1O[C@@H](N2C=NC3=C2N=CN=C3N)[C@H](O)[C@@H]1OP(=O)([O-])[O-])[C@@H](O)C(=O)NCCC(=O)NCCSC(=O)C1=CCCCC1=O
- H2O (WATER; mnx:WATER), H2O, charge 0, SMILES [H]O[H]
EC numbers: 3.7.1.-; 3.7.1.21 (6-oxocyclohex-1-ene-1-carbonyl-CoA hydratase)

The same reaction in each source database:
- KEGG R05594 (6-oxocyclohex-1-ene-1-carbonyl-CoA hydrolase (decyclizing)): 6-Oxocyclohex-1-ene-1-carbonyl-CoA + 2 H2O <=> 3-Hydroxypimeloyl-CoA
- MetaCyc OAHTHAUERA-RXN: 6-oxocyclohex-1-ene-1-carbonyl-CoA + 2 H2O <=> H+ + 3-hydroxypimeloyl-CoA
- Rhea 39651: 6-oxocyclohex-1-ene-1-carbonyl-CoA + 2 H2O = 3-hydroxy-6-carboxyhexanoyl-CoA + H(+)
- ModelSEED rxn03873 (R05594; 6-oxocyclohex-1-ene-1-carbonyl-CoA hydrolase (decyclizing)): 2 H2O + 6-Ketoxycyclohex-1-ene-1-carboxyl-CoA = H+ + 3-Hydroxypimelyl-CoA
